MNXR167636: reaction in the MetaNetX namespace

Reaction: (3R)-hydroxy-(13Z,16Z,19Z,22Z,25Z)-octacosapentaenoyl-CoA + NADP(+) = 3-oxo-(13Z,16Z,19Z,22Z,25Z)-octacosapentaenoyl-CoA + H(+) + NADPH
Mass and charge balanced.
Compounds:
- (3R)-hydroxy-(13Z,16Z,19Z,22Z,25Z)-octacosapentaenoyl-CoA (MNXM145995; chebi:76468), C49H76N7O18P3S, charge -4, SMILES CC/C=C\C/C=C\C/C=C\C/C=C\C/C=C\CCCCCCCCC[C@@H](O)CC(=O)SCCNC(=O)CCNC(=O)[C@H](O)C(C)(C)COP(=O)([O-])OP(=O)([O-])OC[C@H]1O[C@@H](N2C=NC3=C2N=CN=C3N)[C@H](O)[C@@H]1OP(=O)([O-])[O-]
- NADP(+) (MNXM5; chebi:58349), C21H25N7O17P3, charge -3, SMILES NC(=O)C1=CC=C[N+]([C@@H]2O[C@H](COP(=O)([O-])OP(=O)([O-])OC[C@H]3O[C@@H](N4C=NC5=C4N=CN=C5N)[C@H](OP(=O)([O-])[O-])[C@@H]3O)[C@@H](O)[C@H]2O)=C1
- 3-oxo-(13Z,16Z,19Z,22Z,25Z)-octacosapentaenoyl-CoA (MNXM146089; chebi:74230), C49H74N7O18P3S, charge -4, SMILES CC/C=C\C/C=C\C/C=C\C/C=C\C/C=C\CCCCCCCCCC(=O)CC(=O)SCCNC(=O)CCNC(=O)[C@H](O)C(C)(C)COP(=O)([O-])OP(=O)([O-])OC[C@H]1O[C@@H](N2C=NC3=C2N=CN=C3N)[C@H](O)[C@@H]1OP(=O)([O-])[O-]
- H(+) (MNXM1; mnx:PROTON), H, charge 1, SMILES [H+]
- NADPH (MNXM738702; chebi:57783), C21H26N7O17P3, charge -4, SMILES NC(=O)C1=CN([C@@H]2O[C@H](COP(=O)([O-])OP(=O)([O-])OC[C@H]3O[C@@H](N4C=NC5=C4N=CN=C5N)[C@H](OP(=O)([O-])[O-])[C@@H]3O)[C@@H](O)[C@H]2O)C=CC1

The same reaction in each source database:
- Rhea 39495: 3-oxo-(13Z,16Z,19Z,22Z,25Z)-octacosapentaenoyl-CoA + NADPH + H(+) = (3R)-hydroxy-(13Z,16Z,19Z,22Z,25Z)-octacosapentaenoyl-CoA + NADP(+)
